Pathway figure: Triterpenoids KEGG biosynthetic pathway involved in the production of steroidal glycoalkaloids
Paper: Modulation of Tomato Response to Rhizoctonia solani by Trichoderma harzianum and Its Secondary Metabolite Harzianic Acid. Gelsomina Manganiello, et al. Front Microbiol. 2018;9:1966. PMC6127634, F10
Candidate Homo sapiens genes, from OCR of the figure and alias matching: HM13

Caption: Triterpenoids KEGG biosynthetic pathway involved in the production of steroidal glycoalkaloids. In red are reported key-genes involved in mevalonate (MVA) pathway (on the Left side) and in methyl-erythritol (MEP) pathway (on the Right side).
